Text mining of the figure suggests these Homo sapiens genes: IK, MITF, TYRP1
Text mining of the figure suggests these Mus musculus genes: ba, Ik, Mitf, Tyrp1

Caption: Exosomes derived from Pinctada martensii mucus (PMMEXOs) inhibit melanin production by activating the NF-κB signaling pathway
Paper: Biocompatible exosomes derived from Pinctada martensii mucus for therapeutic melanin regulation via α-MSH/NF-κB/MITF pathway. Dandan Mo, et al. Regen Biomater. 2025;12(NA). PMC12311293, F1
Pathway figure: Biocompatible exosomes derived from Pinctada martensii mucus for therapeutic melanin regulation via Alpha-MSH/NFKB/MITF pathway
